YAP1 regulon (part 8 of 10)
Saccharomyces cerevisiae S288c, YEASTRACT+

Systematic name: YML007W
Product: DNA-binding transcription factor YAP1
Targets: 6380 genes: 751 with DNA binding evidence, 6356 with expression evidence, 727 with both
Sign: positive means that the factor raises the gene's expression

RRF1, OSH3, DSE2, YAP1801, TMA108, FLX1, FKH1, GVP36, ELO1, CPS1, TRK1, MTC1, RPE1, GZF3, MPS3, CYR1, TMA22, TES1, NPA3, ILM1, SAC1, EMC3, YKL202W, SHE2, HSL1,
FBA1, TOA2, ELM1, RSC4, IRS4, GCN3, YKR045C, RHO4, YLR041W, YLR125W, YLR171W, RPL37A, PNP1, NDL1, DBP9, RPS22B, MDM30, COX8, RPL6B, FMP27, PHO84, ATP18, CFF1, COG8, IMD4,
UNG1, OST6, PLB1, YMR013W-A, BUB2, YMR084W, GAT2, SWP1, MLH1, RGM1, DFG5, ZRC1, RSN1, ATM1, COS1, MID1, ADE12, YCK2, SRV2, OCA1, MKT1, TOM7, NRM1, BUD17, MRX15,
FRE7, BSC6, RPL25, SHR5, YPQ1, THP1, NBA1, RIB2, RPS15, GAS5, PFA4, SHE4, SMP3, GET4, SYC1, RPB10, RFC1, MET7, VPH1, HSH49, PMT3, MYO2, MIP1, ALA1, PDE2,
PRT1, FRE3, YPL251W, IPL1, DDC1, HOS3, ATP4, VPS28, RPC40, AXL1, YPR148C, Q0017, YAL037W, EFB1, RPL32, PIN4, SHE1, MCM2, UBP14, DLS1

Microarray analysis - wt vs TF mutant (indirect evidence; Salin 2008, PMID 18627600). Strain BY4742. Condition: YPD+1mM selenite 80 min. Genes negatively regulated (147):
MUD1, RIB7, SLX1, PET18, RIM1, OCA4, SOR2, DTD1, CCT4, YDL114W-A, NBP2, CWC15, NGG1, SAS4, UPS3, IVY1, YDR249C, PIB1, MUS81, STE14, YHP1, HEH2, FIT1, SDD1, GIM4,
YND1, MRX1, SPT15, THI5, AAD6, CNN1, HFM1, KIP3, SOH1, SLD3, SWC4, ASN2, YPP1, PET54, PHB2, YGR259C, OPI1, APM2, YHR022C, RRF1, MED6, SET1, YAP1801, EGD2, DFG10,
CKA1, YKE4, TES1, RSM26, YJR162C, MRP49, RCN1, RCI50, TOA2, DAD2, MRPL20, XYL2, YLR101C, YPS1, YLR125W, YLR159W, QRI5, BUR2, LIP2, MCM5, SMD2, COQ11, NKP2, EST2, ORM2,
NIT3, PML39, RAD10, GIM5, PIF1, SPC2, AIM32, PRM6, PRP39, YML6, UNG1, MRPL39, SPO20, MSN2, YET2, YMR084W, YMR085W, MGR3, ADD37, DAL82, STB1, YNL234W, CNM67, LSM7, NRM1,
BUD17, ARC35, BSC6, MED7, THP1, HST1, BUB3, VPS21, RPO31, PET123, DED1, SAS5, NAT5, GCD1, RPN8, YOR263C, TEA1, HAP5, PDE2, PBI1, YAR1, SRP72, HRR25, DPC25, SSE1,
ATP4, BTS1, VPS28, MSF1, YMC1, ASA1, MRI1, THI22, BET2, GEM1, YAL037W, SWD1, CDC15, CMC2, YBL044W, ECM8, YKR104W, YDR210W-A, YML045W, YNL054W-A, YDR210W-B, YFL002W-B

Microarray analysis - wt vs TF mutant (indirect evidence; Salin 2008, PMID 18627600). Strain BY4742. Condition: YPD. Genes negatively regulated (148):
RIB7, YBR206W, RIM1, YCR087W, SOR2, OST4, DTD1, TIM22, YDL187C, CCT4, RPL41B, SUB2, PRM7, ERP3, VPS54, RPC11, CPR1, UPS3, YDR239C, YDR249C, EXG2, RPP2B, STE14, YDR415C, SYF1,
YHP1, SMT3, FIT1, SDD1, YND1, TMN3, SPT15, CNN1, HFM1, SUA5, SOH1, SLD3, ARC1, GUP1, EFM5, SWC4, ASN2, YGR153W, YPP1, PET54, YGR259C, RPL8A, RPS20, SET1, EGD2,
FLX1, FKH1, DFG10, YKE4, GZF3, MPS3, ILM1, EMC3, MRP49, RCI50, FBA1, TOA2, RSC4, IRS4, GCN3, RHO4, MRPL20, YLR041W, ARP6, YLR101C, YLR159W, YLR171W, RPL37A, PNP1, COQ11,
NKP2, EST2, ORM2, NIT3, RPS22B, MDM30, RPL6B, PML39, GIM5, CFF1, IMD4, AIM32, PRP39, USA1, YML6, OST6, SPO20, PEX9, MSN2, BUB2, COS1, DAL82, MID1, RIA1, YCK2,
OCA1, MKT1, NRM1, ARC35, MRX15, YNR042W, FRE7, BSC6, MED7, YPQ1, THP1, RIB2, GAS5, RPO31, PET123, RPB10, RFC1, MET7, NAT5, GCD1, YOR263C, VPH1, HSH49, PMT3, PDE2,
PRT1, YPL251W, SRP72, HRR25, PRM3, BTS1, VPS28, YPL035C, SRO7, YMC1, ASA1, RPC40, MRI1, THI22, AXL1, BET2, EFB1, RPL32, PIN4, SHE1, UBP14, NUP82, YDR210W-B

Microarray analysis - wt vs TF mutant (indirect evidence; Salin 2008, PMID 18627600). Strain BY4742. Condition: YPD+1mM selenite 40 min. Genes negatively regulated (167):
RIB7, EHT1, SLX1, PET18, RIM1, OCA4, SOR2, GCS1, DTD1, TIM22, CCT4, COX9, NAT1, PRM7, VPS54, RPC11, INO2, ARO1, NBP2, NGG1, SAS4, IVY1, YDR249C, MUS81, STE14,
SYF1, SMT3, FIT1, SDD1, GIM4, MRX1, FTR1, SPT15, AAD6, SMC1, PTR3, CNN1, HFM1, KIP3, VAM7, SPT16, SOH1, SLD3, ARC1, EFM5, SWC4, ASN2, YPP1, PET54, PHB2,
YGR291C, OPI1, APM2, MED6, SET1, DSE2, YAP1801, EGD2, FLX1, DFG10, NOT3, CKA1, YKE4, GZF3, TES1, RSM26, YJR162C, MRP49, RCI50, HSL1, VPS24, MRPL20, ARP6, YLR101C, YPS1,
YLR125W, YLR159W, QRI5, BUR2, YLR236C, LIP2, MCM5, SMD2, COQ11, NKP2, EST2, ORM2, NAB6, RAD10, GIM5, PIF1, YML057C-A, SPC2, AIM32, PRM6, PRP39, YML6, MRPL39, MSN2, YET2,
YMR046W-A, YMR084W, YMR085W, MGR3, SWP1, DNF3, ALD3, ADD37, ERG12, TRI1, RSN1, DAL82, YNL234W, YCK2, INN1, LSM7, NRM1, ARC35, PET494, SPT20, MED7, AVO1, THP1, HST1, RIB2,
BUB3, VPS17, PET123, DED1, SAS5, GCD1, RPN8, YOR263C, TEA1, HAP5, YAR1, SRP72, IPL1, HRR25, PRM3, BTS1, YPR002C-A, YPR012W, SRO7, MSF1, YMC1, ASA1, MRI1, THI22, AXL1,
BET2, GEM1, SWD1, CMC2, MCM2, ECM8, TRL1, PSF2, DLS1, NUP82, BNA3, YKR104W, YDR210W-A, YML045W, YNL054W-A, YDR210W-B, YFL002W-B

Microarray analysis - wt vs TF mutant (indirect evidence; Salin 2008, PMID 18627600). Strain BY4742. Condition: YPD+1mM selenite 60 min. Genes negatively regulated (145):
RIB7, PET18, OCA4, SOR2, DTD1, CCT4, YDL114W-A, PHO2, PRM7, VPS54, NBP2, CWC15, NGG1, SAS4, IVY1, CHL4, PIB1, MUS81, SYF1, HEH2, SMT3, FIT1, SDD1, GIM4, YND1,
MRX1, SPT15, THI5, AAD6, SMC1, IOC3, CNN1, HFM1, KIP3, SOH1, SLD3, SWC4, ASN2, YPP1, PET54, PHB2, OPI1, MED6, SET1, NSG1, EGD2, TPM2, DFG10, CKA1, YKE4,
RSM26, MRP49, RCN1, RCI50, DID2, DAD2, MRPL20, ARP6, YLR101C, YPS1, YLR159W, QRI5, LIP2, MCM5, SMD2, COQ11, UBC12, NKP2, EST2, ORM2, NIT3, NAB6, PML39, GIM5, PIF1,
YML057C-A, SPC2, AIM32, PRM6, PRP39, USA1, YML6, MRPL39, MSN2, YET2, YMR085W, MGR3, DNF3, ADD37, TRI1, DIA1, DAL82, STB1, YNL234W, CNM67, INN1, LSM7, MET4, ZNG1, ARC35,
YNR042W, PET494, MED7, AVO1, HST1, VPS21, RPO31, VPS17, PET123, DED1, SAS5, NAT5, GCD1, RPN8, YOR263C, TEA1, HAP5, PBI1, YAR1, SRP72, HRR25, RDS2, DPC25, SSE1, BTS1,
ELC1, YPR012W, SRO7, MSF1, ASA1, MRI1, BET2, GEM1, SWD1, CDC15, CMC2, YBL044W, PDR3, NUP82, BNA3, YDR210W-A, YML045W, YNL054W-A, YDR210W-B, YFL002W-B

Microarray analysis - wt vs TF mutant (indirect evidence; Salin 2008, PMID 18627600). Strain BY4742. Condition: YPD+1mM selenite 80 min. Genes positively regulated (179):
EHT1, YBR206W, APE3, VAC17, AGP1, TUP1, YCR087W, FIG2, OST4, GCS1, TIM22, RPL41B, SUB2, ERP3, RPC11, ARO1, CPR1, YDR239C, CHL4, EXG2, MTH1, SPC110, RPP2B, YDR415C, SYF1,
SMT3, HEM14, SWI4, TMN3, FTR1, SPI1, RPH1, SMC1, IOC3, PTR3, RTF1, VAM7, SPT16, SUA5, SEC27, ARC1, GUP1, DBP3, EFM5, VMA7, TPO2, YGR153W, ADE3, RPL8A, RPS20,
OSH3, NSG1, DSE2, TPM2, TMA108, FLX1, FKH1, GVP36, NOT3, ELO1, CPS1, TRK1, RPE1, GZF3, MPS3, CYR1, TMA22, NPA3, ILM1, SAC1, EMC3, YKL202W, SHE2, HSL1, FBA1,
ELM1, VPS24, RSC4, IRS4, GCN3, DID2, YKR045C, RHO4, YLR041W, ARP6, YLR171W, RPL37A, PNP1, NDL1, DBP9, UBC12, RPS22B, MDM30, COX8, RPL6B, FMP27, PHO84, NAB6, ATP18, CFF1,
COG8, YML057C-A, IMD4, USA1, OST6, PLB1, YMR013W-A, YMR046W-A, BUB2, GAT2, SWP1, DNF3, RGM1, DFG5, ZRC1, RSN1, ATM1, COS1, MID1, ADE12, YCK2, SRV2, MKT1, TOM7, ZNG1,
MRX15, YNR042W, PET494, FRE7, SPT20, RPL25, SHR5, YPQ1, AVO1, NBA1, RIB2, RPS15, GAS5, PFA4, SHE4, VPS17, SMP3, GET4, SYC1, RPB10, RFC1, MCP1, MET7, VPH1, HSH49,
PMT3, MYO2, MIP1, ALA1, PRT1, FRE3, ERR2, YPL251W, IPL1, DDC1, PRM3, RDS2, HOS3, ELC1, YPL035C, SRO7, RPC40, AXL1, YPR148C, EFB1, RPL32, PIN4, SHE1, MCM2, PDR3,
UBP14, DLS1, NUP82, BNA3

Microarray analysis - WT vs TF Deletion (indirect evidence; Kelley 2009, PMID 19503593). Strain BY4741. Condition: Single colony overnight growth in 10 mL of YPD at 30°C resuspended in 100 mL of YPD media at an OD600 of 0.1 and placed in an orbital shaker at 30°C. Transcription factor gene deletion. Genes negatively regulated (4614):
SEO1, YAL064W-B, FLO9, NHP6B, YBR090C, TIM12, PHO3, PHO5, PBY1, RXT2, YBR096W, VPS15, MMS4, YBR099C, FES1, EXO84, SIF2, YMC2, VID24, SND3, IML3, AIM3, CMD1, ALG1, YSA1,
CYC8, YBR113W, RAD16, LYS2, YBR116C, TKL2, MUD1, CBP6, GRS1, MRPL36, TFC1, PTC4, TPS1, VMA2, ATG14, OPY1, SHE3, CCZ1, AGP2, HSL7, MEC1, YBR137W, YBR138C, ATG42, IRA1,
BMT2, MAK5, SUP45, ADH5, MRPS9, RTC2, ARA1, TBS1, APD1, RIB7, CNS1, SLI15, ICS2, AMN1, IFA38, CDC28, TOS1, EXO5, ARL1, UBS1, TYR1, POP7, PEX32, SSE2, NPL4,
SEC66, SMY2, SWD3, ECM31, EHT1, FZO1, SMP1, YPC1, YBR184W, MBA1, GDT1, NTC20, RPS9B, YBR190W, RPL21A, RIM2, MED8, AIM4, MSI1, YBR197C, TAF5, KTR4, BEM1, DER1, MCM7,
COS111, LDH1, KTR3, YBR206W, FTH1, DUR12, ERV15, AME1, NGR1, SDS24, HPC2, YBP1, ATG12, PYC2, YBR220C, PDB1, PCS60, TDP1, YBR225W, MCX1, SLX1, ROT2, OM14, SWC5, PBP2,
ARC40, VHC1, ABD1, PRP5, AAG1, ERT1, VVS1, ALG7, ISW1, RRT2, ENP1, HIS7, ARO4, MRPS5, SRB6, TRS20, MTC4, RCF3, RIB5, POP4, YBR259W, RGD1, TAE1, MIC12, SHM1,
YPT10, TSC10, SDH8, BIT2, EFM2, HSM3, UBX7, CHK1, PPS1, DPB3, SAF1, DUG2, MRPL27, SSH1, YBR284W, APE3, YBR287W, APM3, SNF5, BSD2, CTP1, VBA2, PCA1, MAL33, MAL31,
MAL32, COS2, GEX1, YCL068C, HMLALPHA1, CHA1, VAC17, KRR1, MIC10, PRD1, KAR4, PBN1, LRE1, APA1, KTA1, POF1, EMC1, GLK1, GID7, ATG22, GFD2, GRX1, LSB5, STE50, RRP7,
HIS4, BIK1, RNQ1, FUS1, HBN1, AGP1, YCL021W-A, NFS1, DCC1, BUD3, GBP2, SGF29, ILV6, STP22, LDB16, PGS1, YCL002C, CDC10, MRPL32, YCP4, CIT2, YCR006C, DFP3, SAT4, RVS161,
ADP1, POL4, CTO1, CWH43, YCR018C-A, MAK32, PET18, HTL1, HSP30, YCR023C, SLM5, PMP1, NPP1, RHB1, FEN2, RIM1, SYP1, RPS14A, SNT1, RRP43, RBK1, BUD5, YCR038W-A, MATALPHA1, YCR041W,
TAF2, YCR043C, PER1, ARE1, RSC6, CTR86, PWP2, YIH1, TAH1, TVS1, BUD31, HCM1, RAD18, SED4, ATG15, CPR4, IMG2, RSA4, SSK22, SOL2, ERS1, FUB1, PAT1, SRB8, TRX3,
TUP1, ABP1, YCR090C, MSH3, CDC39, CDC50, OCA4, EMA35, YCR101C, RDS1, AAD3, COS7, YDL247W-A, AAD4, YDL241W, LRG1, ADY3, GUD1, AIM6, PHO13, YPD1, GYP7, MFG1, BRE4, PTP1,
SSB1, HO, GCS1, SHS1, WHI4, HBT1, FMP45, CDC13, DTD1, TIM22, RRI1, GDH2, SHR3, UGA4, CWC2, YCX1, HEM3, RTN2, ACK1, MRPL11, MGT1, YDL199C, GGC1, ASF2, SEC31,
SNF3, NUS1, ARF1, UFD2, RBS1, PPH22, VMA1, MRX19, INH1, AIT1, PCL9, DLD2, YDL177C, GID12, AIR2, DLD1, PAR32, GLT1, UGA3, SFA1, NRP1, FAP7, CDC36, CDC9, ENT1,
DHH1, STE7, YDL158C, DMO2, CMR1, CLB3, MSH5, RPC53, ATG9, NOP14, RPN5, LDB17, COP1, YDL144C, CRD1, BPL1, RPO21, RGT2, ARF2, RDI1, PPH21, SRF1, CDC53, STF1, VCX1,
PCL2, CDC48, HNT1, YDL124W, SNA4, UBP1, EXP1, YFH1, HEM25, CYK3, NUP84, IWR1, ATG20, TRM3, RRP42, TMA17, KIN28, MSS2, PHO2, NSE4, QRI7, QRI1, POL3, DUN1, GET3,
SNU23, RPN6, PMT1, PMT5, SRP14, UBX3, RAM1, NUR1, ASM4, LUC7, YDL086W, YDL085C-A, SUB2, RPL13A, RPP1A, THI3, MRK1, MDH3, VAM6, RXT3, BRE1, AHK1, YET3, CBS1, IDP1,
UBC9, TSR1, RAD59, USO1, YDL057W, MBP1, PSA1, MCH1, PBP4, LHP1, KNH1, STP4, SIT4, NPC2, MRP10, FAD1, MTF2, PRP11, SIR2, NAT1, PUS9, GPR1, SLM3, PRP9, ARP2,
MPS1, MRX9, RTK1, DIA3, GPD1, GPM2, RPN4, OSH2, ERP3, CDC7, TSC13, NOP1, SLX5, GRX6, APC11, RPT2, PTC1, MED2, ATP16, MCD1, NHP10, RMD1, NTH1, YRB1, RCR2,
RAD57, MAF1, SOK1, TRP1, GAL3, SNQ2, RPL4B, PSF1, RAD61, KCS1, GCV1, DAS2, FAL1, ATG31, SES1, RPS11A, NSI1, VPS54, REG1, RAD28, MIX14, PST2, MRH1, LYS14, CPP3,
ARO3, EHD3, KRS1, ENA2, ENA1, RSM10, NRG1, HEM13, RPC11, BAP3, HEM12, DET1, DBF4, CDC34, PST1, EMC10, YOS9, TGL2, UBC5, YDR061W, LCB2, AIM7, RPS13, RRG1, RTR2,
OCA6, DOA4, FMP16, PAA1, IPT1, SNF11, TPS2, PPH3, RAD55, SHU2, PET100, TFB5, VPS41, STN1, RRP8, TVP23, AFR1, SSS1, VTC5, ILT1, RLI1, UBC13, DNF2, YDR094W, GIS1,
MSH6, GRX3, BMH2, TVP15, ARX1, STE5, SPO71, TMS1, TMN2, TRS85, YDR109C, FOB1, ALT2, PDS1, MRPL1, TMA64, APC4, VBA4, TRM1, KIN1, INO2, ECM18, SWF1, ARO1, MTC5,
SAC6, FIN1, YDR131C, MRX16, YCF1, RGP1, HPR1, MTQ2, DOP1, PEX7, SAN1, MKC7, TAF12, SWI5, EKI1, KGD2, NUM1, CTH1, GIR2, RPA14, HOM2, SAC3, SSY1, ACL4, NBP2,
SEC1, TRM82, SEC5, TAF10, CDC37, STB3, SEC7, HSP42, SUP35, ARG82, HMO1, RSM24, UBC1, SDH4, CSN9, NVJ3, SCC2, SAS4, CDC1, PLP1, ATC1, UPS3, SND1, CCT6, SLY1,
RVB1, HST4, NUP42, MSS116, REF2, CAB5, CBS2, RKM2, SPC19, RAV2, COQ4, MSC2, EBS1, UME6, MSS4, CPP2, GCD6, TCP1, UPC2, AHA1, ADR1, RAD9, MFB1, GTB1, YDR222W,
HTB1, HTA1, ADK1, SIR4, PCF11, IVY1, COX20, HEM1, LYS4, PRP42, FMN1, MRPL7, SEC26, YDR239C, SNU56, AMD2, PRP28, PEX5, MNN10, TRS23, VHS1, YDR248C, YDR249C, PAM1, BTT1,
CHL4, RMD5, CTA1, RKM4, HSP78, YAP6, SWM1, EXG2, YDR262W, DIN7, AKR1, PEX10, HEL2, CIA1, CCC2, GLO2, TLD1, PMP3, MTH1, RNH202, RRP45, MRX10, GCN2, DPP1, ZIP1,
MGP12, INM2, NSE3, RTT103, HRQ1, SRP101, SSD1, DPL1, HDA2, MHR1, SUR2, ATP5, PRO1, CFT1, GPI11, RSC3, CPR5, HNT2, PFU1, PMT7, SRB7, GIC2, SUM1, TFB1, SSF2,
PIB1, RAD34, IPK1, MCM21, YFT2, SWA2, ASP1, MRPL35, TIM11, YCG1, YSP2, SKP1, PEX3, UBX5, GPI8, IRC3, RQC1, SWR1, MSN5, MRX8, MRPS28, YDR338C, YDR341C, HXT7, HXT6,
YDR344C, SVF1, MRP1, PAL1, YPS7, ATP22, SBE2, YPQ2, TRR1, TRP4, SPC110, GGA1, EAF1, TFC6, ESC2, CDC40, MOR1, KEI1, YPR1, XRS2, DXO1, CTS2, VPS74, FRQ1, BCS1,
ARH1, ATP17, LSM6, RGA2, SDH6, ARO10, YRA1, COI1, RPP2B, NKP1, ATO3, EFT2, MUS81, CIN10, RVS167, SAC7, UBA2, IAT4, SPT3, SHE9, RPT3, SXM1, NCB2, UTP5, URH1,
RPB7, PDR15, TRS120, ADE8, SIZ1, STE14, DFM1, ERD1, YDR415C, SYF1, RAD30, ARO80, SIP1, CAD1, SNX41, RPN9, BNA7, TIF35, CYM1, NPL3, YDR433W, GPI17, PPM1, THI74, LRS4,
DOT1, APT2, SSN2, YDR444W, ADA2, UTP6, RPS18A, YHP1, PPN1, TSA2, GUK1, NHX1, TOM1, HEH2, PFA5, STP1, SPP41, RMT2, PKH3, TLG1, SDC1, UGO1, TRS31, PRP3, YDR474C,
JIP4, SNF1, SNM1, DIG2, PHO8, KRE2, VPS52, VPS72, VPS60, PAC11, SLD5, PKH1, RSM28, VPS3, ITR1, SEC20, LCD1, PLM2, SAM2, LPP1, SPG3, PSP1, GMC1, GIN4, GNP1,
SMT3, SDH7, GRX2, YDR514C, SLF1, EMI2, GRH1, EUG1, FPR2, URC2, AGE1, RBA50, HLR1, QCR7, APA2, CAB1, HSP31, PAD1, FDC1, IRC4, YDR541C, YEL077C, YEL075W-A, YEL075C, YEL074W,
YEL073C, RMD6, DSF1, YEL068C, SIT1, AVT2, CIN8, PRB1, PCM1, SDD1, HAT2, POL5, MAK10, AFG1, VMA8, RML2, TCA17, FRD1, GLY1, YEL045C, GTA1, GDA1, UTR2, CYC7, UTR4,
RAD23, HYP2, MCM3, SPF1, ECM10, BUD16, YEL028W, VMA3, YEL025C, RIP1, YEL023C, GEA2, PXP1, MMS21, NPP2, EDC3, VAC8, UBC8, GLC3, GCN4, MIT1, YEA6, VAB2, YEA4, WBP1,
IRC22, MNN1, NOP16, PMI40, FMP52, YND1, NUG1, PAC2, TMA20, SEC3, NTF2, YER010C, PRE1, PRP22, HEM14, FAA2, BIM1, AFG3, SPC25, ISC1, GPA2, RPN3, SRB4, PRO3, GCD11,
CHO1, GAL83, MIG3, YPT31, FIR1, ZRG8, YER034W, EDC2, ARB1, PHM8, KRE29, HVG1, YER039C-A, GLN3, YEN1, MXR1, SAH1, ERG28, ACA1, SPO73, SAP1, CAJ1, ISD11, TPA1, JHD1,
HOM3, PIC2, HIS1, FCY2, HMF1, PCL6, FCY21, FCY22, CEM1, GPP2, THO1, VHR2, ICL1, RRT13, YER066C-A, RGI1, MOT2, ARG56, RNR1, TDA2, VTC1, ALD5, YOS1, PTP3, YER076C,
MRX1, ICP55, YER079W, AIM9, SER3, ILV1, AIM10, DOT6, PTC2, TRP2, MET6, IES5, TSC11, AIM11, PUP3, RAD51, SHC1, YER097W, UBP9, PRS2, UBC6, AST2, RPS8B, RTT105, NUP157,
GLE2, FLO8, KAP123, SWI4, TMN3, BOI2, SPR6, SLX8, RPL23B, SHO1, AVT6, GLO3, YCK3, DSE1, RSP5, NSA2, LCP5, VFA1, SAK1, COM2, PMD1, GLC7, YER134C, GDI1, RTR1,
EMP65, COX15, MAG1, DDI1, UBP5, FTR1, SCC4, SPT15, PEA2, SPI1, UBP3, YER152C, OXA1, BEM2, MYG1, COG3, YER158C, SPT2, GCG1, CHD1, PAB1, DNF1, BCK2, CCA1, RPH1,
ADK2, RAD3, BRR2, RAD24, GRX4, TMT1, ECM32, PDA1, DMC1, ISC10, YER181C, FMP10, FAU1, TOG1, PUG1, YER186C, YER187W, YER189W, YRF1-2, YFL066C, YFL065C, YFL064C, COS4, DDI3, SNO3,
SNZ3, THI5, AAD16, AAD6, AGP3, AQY3, YFL051C, ALR2, SWP82, EMP47, RGD2, FMP32, SEC53, OTU1, LAM5, FET5, ACT1, YPT1, TUB2, RPO41, MOB2, MIL1, RIM15, HAC1, AGX1,
CAK1, CAF16, GYP8, STE2, BST1, EPL1, BUD27, FRS2, GAT1, LPD1, MDJ1, HSP12, IES1, WWM1, CDC4, SMC1, BLM10, YFL006W, SEC4, VTC2, MSH4, SPB4, DEG1, NIC96, YPI1,
RPN11, SAD1, YFR006W, YFH7, FAR7, GCN20, UBP6, MIC19, CMK1, GSY1, IGD1, YFR018C, FAB1, CSS2, ATG18, ROG3, LSB3, HIS2, ULI1, ECO1, CDC14, MET10, SMC2, RPL2A, PHO4,
YFR035C, RSC8, IRC5, OSW7, SAP155, ERJ5, KEG1, IRC6, DUG1, MRX20, CNN1, BNA6, RMD8, KGD4, PRE4, RET2, RPN12, HXK1, IRC7, YPS5, VEL1, MNT2, ADH4, ZRT1, FZF1,
HXK2, RTG2, HFM1, RMR1, PDE1, BRR6, RAI1, GUS1, RTF1, TAD1, ANK1, KAP114, CSE1, MTO1, SEC15, TAN1, EMC4, YGL230C, SAP4, SHE10, VID30, VRG4, SDT1, COG1, EDC1,
NIF3, BOL2, MDM34, YGL218W, CLG1, SKI8, VAM7, NCS6, YPT32, SIP2, SPT16, CHC1, YGL204C, ARO8, MCM6, EMP24, YGL199C, YIP4, MDS3, DSD1, GCN1, YGL193C, COX13, CDC55, YGL188C,
COX4, YGL185C, STR3, GTS1, TOS3, MPT5, YGL177W, YGL176C, SAE2, BUD13, XRN1, NUP49, ROK1, SUA5, HUR1, PMR1, CUP2, YRB30, RAD54, SUT1, YIP5, AIM14, YGL159W, ARI1, AMS1,
CDC43, LYS5, PEX14, INO80, ARO2, RPL9A, RRT6, TIP20, ROG1, MRF1, GPI10, HUL5, YGL140C, FLC3, SEC27, MRM2, RPL1B, PCL10, ITC1, SNT2, CEG1, RSM23, CWC23, SCS3, MET13,
MON1, NAB2, GPG1, PRP43, COQ8, YGL118C, ARO5, CDC20, SNF4, YGL114W, TAF6, NSA1, CUE3, RMD9, MLC1, VPS73, YGK1, SEH1, LSG1, USE1, SRM1, TOS8, VPS45, PAN2, SPC105,
NUP145, NBP35, LIF1, MMS2, MAD1, GUP1, SCY1, MIY3, YGL081W, MPC1, KXD1, DBP3, HNM1, RPL7A, MPS2, HSF1, YGL072C, AFT1, RPB9, MNP1, NPY1, SGF73, ALG2, MRH4, PUS2,
PYC1, DUO1, YBP2, PKP2, RAD6, GEP7, SDS23, OLE1, ERV14, PRM8, MST27, TYW3, TIF4632, RPT6, ALG13, RIM8, RNA15, HEM2, OCH1, PNC1, VIR1, AGA2, RPL30, SCW11, CWH41,
TRP5, PIB2, STT3, GET1, CKB1, JAC1, ATE1, KAP122, PUF4, ERG4, SCL1, MPO1, LEU1, PMA1, PMC1, COG7, RPN14, CDH1, ERP6, ERG26, SWC4, CUL3, PEX31, TFG2, PRP18,
ECT1, STF2, SEC9, NMA2, YGR011W, MCY1, SNU71, MSB2, EAT1, YGR016W, YGR017W, UGA1, VMA7, DPC29, MTL1, THG1, YGR026W, MSP1, ERV1, POP6, IMO32, GSC2, TIM21, RPL26B, CAX4,
ORM1, YGR039W, KSS1, BUD9, NQM1, RME1, TAM41, TFC4, SCM4, YGR050C, FMP48, MCO32, MUP1, RSC1, LST7, PEF1, ERG25, ADE6, COX18, SPT4, YGR064W, VHT1, GID10, YGR067C, ART5,
ROM1, ENV11, YGR073C, SMD1, PRP38, MRPL25, PEX8, TWF1, SLX9, TOM20, MRP13, RPL11B, PIL1, PDC6, CTT1, NNF2, UTP22, PRP31, DBF2, DRN1, VAS1, RRP46, TPC1, ASK10, ESP1,
TEL2, MDR1, GTF1, NOP7, SRB5, VMA21, VOA1, CLB1, CLB6, CLD1, YGR111W, SHY1, DAM1, SPT6, YGR117C, RPS23A, NUP57, COG2, MEP1, YGR122W, YGR122C-A, PPT1, VSB1, YGR126W, YGR127W,
YGR130C, FHN1, PHB1, PEX4, CAF130, PRE9, LSB1, YGR137W, TPO2, CBF2, VPS62, BTN2, SKN1, THI4, ECL1, NAT2, GPC1, CCM1, RSR1, GTO1, PTI1, CHO2, MTR3, RTS3, TIF4631,
GTR2, TRS65, CLC1, PEX35, PUS6, MSM1, YIP1, RBG2, CBP4, ERG1, ATF2, PBP1, OKP1, RNR4, TIM13, YGR182C, QCR9, UBR1, TYS1, TFG1, HGH1, CRH1, YGR190C, HIP1, PDX1,
XKS1, SKI6, FYV8, SNG1, YPP1, PMT6, ELP2, YGR201C, PCT1, YCH1, TDA10, CIR1, SER2, YGR210C, ZPR1, SLI1, RSM27, GPI1, CCH1, CRM1, MRPL9, TOS2, PET54, HSV2, DIE2,
SMI1, PHB2, NAS6, PHO81, YHB1, MIC26, SPG1, YGR237C, KEL2, PEX21, PFK1, YAP1802, YGR242W, LSC2, BRF1, CPD1, SOL4, MGA1, RIE1, NOP19, GCN5, PUP2, ENO1, COQ6, GND2,
MTM1, RAD2, APL6, BUD32, SAY1, MES1, YGR266W, FOL2, HUA1, YTA7, SLH1, RNH70, CAB4, CWC22, SCW4, YOR1, BGL2, UPA1, ERV29, ZUO1, BIO2, IMA1, MAL13, PAU12, COS6,
YHL050C, YHL049C, DFP4, YHL042W, EFM1, CBP2, MUP3, VMR1, SBP1, RPL8A, GUT1, GOS1, ECM29, OCA5, RIM101, YHL026C, RIM4, NPR3, AIM17, APM2, MCO14, YHL017W, DUR3, RPS20, YLF2,
YHL012W, PRS3, ETP1, YAP3, YHL008C, STE20, SHU1, MRP4, LAG1, RPL14B, OSH7, QCR10, LEU5, TCD1, NEM1, GPA1, STP2, ERG11, SOD2, TDA3, RPL27A, DIA4, VPS29, YSC84, YSC83,
ARG4, DED81, YHR020W, ECM12, YHR022C, MYO1, MAS2, THR1, VMA16, RPN1, DAP2, YHI9, SLT2, RRM3, ERC1, YHR033W, PIH1, NEL1, BRL1, PUT2, RRF1, MSC7, BCD1, SRB2, NCP1,
DOG2, DOG1, DDE1, INM1, YHK8, SMF2, COX6, CPR2, MED6, GIC1, RPP1, PAN5, SSZ1, RRP3, HTD2, DYS1, RRP4, TRM5, PCL5, ERG7, OSH3, QNS1, PPE1, PTC7, NMD2,
YHR078W, IRE1, LAM4, KSP1, SAM35, STE12, IPI1, NAM8, RTC3, RPF1, YNG2, MSR1, HXT4, HXT5, PAL2, SFB3, TRA1, GEP4, BIG1, KIC1, SBE22, GRE3, YPT35, TRR2, CDC12,
GGA2, ERP5, YHR112C, APE4, BZZ1, DMA1, TOM71, ORC6, SET1, MSH1, LSM12, CIA2, EPT1, NDT80, YHS7, FUR1, ARP1, YHR130C, YHR131C, ECM14, IGO2, NSG1, ARO9, YHR138C, YHR140W,
CHS7, DSE2, DCD1, MRPL6, IMP3, SKG6, PEX28, MTC6, SPO12, SPO16, RTT107, LAM1, LIN1, REC104, KEL1, TDA11, YAP1801, MPC2, SOL3, DNA2, PRP8, CDC23, THP2, MTG2, NMD3,
ATG7, SPC97, CTR2, FMO1, ROF1, STB5, OYE2, YHR180W, GND1, SSP1, KOG1, IKI1, GPI16, ERG9, CTF8, LNP1, MDM31, NVJ1, UTP9, RIX1, AIM18, AIM46, PPX1, SMN1, RPS4B,
SCH9, SKN7, SET5, BAT1, CRG1, YHR210C, FLO5, YHR212C, YHR213W, YHR214W, IMD2, YHR218W, YIL175W, VTH1, YIL168W, SDL1, SOA1, NIT1, SUC2, BNR1, COA1, UBP7, GUT2, RRD1, VPR1,
ESL1, MCM10, MLP2, SLN1, ATG32, PAN6, NDC80, SSL2, CCT2, AXL2, REV7, TPM2, TMA108, OM45, FLX1, RPL16A, FKH1, TAO3, MET18, STH1, KGD1, AYR1, SIM1, POG1, QDR2,
QDR1, RPI1, RHO3, PRM5, HIS5, NUP159, POR2, SDP1, HOS4, COX5B, HPM1, SEC24, YIL108W, PFK26, MOB1, SLM1, SHQ1, DPH1, XBP1, SGA1, FMC1, FYV10, BMT5, PRK1, LYS12,
RSM25, YIL092W, UTP25, ICE2, YIL089W, AVT7, AIM19, YIL086C, KTR7, SDS3, CAB2, AIR1, THS1, RCI37, SEC28, SER33, MAM33, SEC6, YIL067C, RNR3, FIS1, EFM4, YRB2, ARC15, SNP1,
YIL059C, YIL058W, VHR1, YIL055C, GPP1, MMF1, PCL7, NEO1, SYG1, AGE2, CBR1, GVP36, APQ12, TED1, NOT3, CST6, CKA1, CAP2, BCY1, ULP2, SSM4, EMA17, YIL028W, EMC5, IRR1,
ATG45, RPB3, HIS6, RPL2B, VID28, SNL1, BAR1, YIL014C-A, MNT3, DOT5, EST3, FAA3, NAS2, YIA6, EPS1, BET1, CFD1, INP51, YIL001W, SGN1, MPH1, DJP1, IST3, PAN1, EGH1,
PRI1, MSL1, DSN1, STS1, SQT1, VLD1, RPR2, YIR016W, MET28, YAP5, FLO11, YIR020C, MRS1, SEC11, DAL81, YVH1, DCG1, DAL7, DAL3, LYS1, NRE1, IRC24, HYR1, GTT1, YIR044C,
VTH2, YJL218W, REE1, IMA5, YJL215C, YJL213W, OPT1, PEX2, CBP1, NUC1, LAA1, YJL206C, RCY1, PRP21, ECM25, ACO2, MBB1, UBP12, ELO1, CDC6, YJL193W, SOP4, RPS14B, RPS22A, SWE1,
MNN5, ATG36, MNN11, RBH1, ATP12, ATG27, RPL17B, SWI3, KRE9, CPS1, TOH1, ASG7, QCR8, HAL5, TPK1, YJL163C, JJJ2, FMP33, PIR5, HSP150, CIS3, FAR1, SSY5, FBP26, VPS35,
INO1, DAS1, RPA34, SMT1, IDS2, ROQ1, TIM17, IRC9, YAK1, RPB4, YUR1, TIF2, GLG2, RPS21B, LCB3, MRS3, YJL132W, AIM23, URA2, TRK1, PBS2, SPT10, NIT2, GCD14, LSM1,
MTC1, RPE1, YJL119C, PHO86, NCA3, ASF1, MDV1, CCT7, GZF3, UTP10, PRM10, YJL107C, IME2, GSM1, GSH1, LSB6, CHS6, PHS1, BCK1, RNR2, RRN7, APS3, PET130, BBC1, MPS3,
YJL017W, TPH3, CCT3, YJL012C-A, VTC4, RPC17, NOP9, CCT8, CTK2, CYR1, SYS1, COX16, PRE3, AVT1, MPP10, MRX12, SAG1, APL1, POL31, SUI2, MHO1, MET3, SPC1, CAL4, PEX39,
GPI14, TMA22, YJR015W, ILV3, ESS1, TES1, REC107, MDE1, BNA1, RBH2, GEA1, CPR7, RAV1, PET191, RAD26, HUL4, MLO127, GEF1, URB2, NUP85, POL32, VPS55, SSC1, TAH11, ANB1,
CYC1, UTR1, ISY1, OSM1, RAD7, BFA1, KCH1, HIT1, YJR056C, CDC8, PTK2, CBF1, MNN14, NTA1, CCT5, ARP3, TOR1, YAE1, RFC2, HAM1, LIA1, OPI3, MOG1, HOC1, CDC11,
MIR1, AIM24, EAF6, ACF4, YJR084W, TMH11, YJR087W, EMC2, BIR1, JSN1, BUD4, FIP1, IME1, YJR096W, JJJ3, YUH1, AIM25, RSM26, VPS25, URA8, ECM27, LIH1, CPA2, YMR1, PXP2,
STE24, ILM1, JHD2, ATP2, IBA57, YJR124C, ENT3, VPS70, RSF2, EFM3, STR2, MNS1, NMD5, XPT1, SGM1, MCM22, TTI2, MET5, IML1, HOM6, HIR3, IPA1, YJR142W, PMT4, MGM101,
RPS4A, HMS2, BAT2, YJR149W, DAN4, DAL5, YJR154W, AAD10, THI11, SOR1, COS5, YKL222C, COS9, SRY1, URA1, YRA2, DOA1, SAC1, TRP3, UBA1, STE6, CBT1, EMC3, ADD66, LOS1,
EAP1, TOR2, MNN4, PTK1, PEX1, YKT6, MIA40, MST1, SDS22, ACP1, CNB1, HYM1, PXA2, FAT3, SPE1, LOT5, FAS1, RPL17A, COY1, LST4, ZRT3, TPO5, SNU114, NNK1, MRPL38,
KKQ8, MRP49, TPK3, YKL165C-A, MCD4, PIR1, PIR3, YKL162C, KDX1, ELF1, RCN1, APE2, RSM22, NNR2, MCR1, DBR1, SDH1, AVT3, RPT1, RPC25, MRP8, SDH3, TGL1, CTK1, MRPL31,
CMC1, APL2, OCT1, RCI50, RMA1, SHE2, MYO3, PMU1, PGM1, YPK1, RRN3, SSH4, DGR2, OAC1, VPH2, SBA1, PRR1, YKL115C, APN1, RAD27, ABF1, YKL111C, KTI12, HAP4, AAT1,
SEG2, GFA1, APE1, YPF1, MTC2, CWP1, YJU2, YJU3, MBR1, BUD2, YKL091C, CUE2, MIF2, CAB3, CYT2, MDH1, VMA5, SMY1, DHR2, PSG1, YKL076C, AAN1, MUD2, STB6, YKL069W,
NUP100, YNK1, YET1, MNR2, YKL063C, MSN4, NUP120, TMA19, DEF1, ASK1, SFK1, LPX2, CSE4, ELM1, ANR2, DCW1, PRI2, PHD1, SPC42, VPS24, NFU1, PTM1, RGT1, AIM26, UGP1,
TUL1, YKL033W-A, TTI1, IXR1, TFA1, TCD2, GPX1, PAN3, URA6, SKA1, CDC16, MAK11, SPT23, SWD2, HCS1, ATP7, PUT3, URB1, ARC19, PRP40, CCE1, UFD4, MRT4, LAC1, CAP1,
RPL14A, BYE1, AUR1, MRP17, DID4, MET14, VPS1, PAP1, OSH6, ECM9, MRPL13, RSC4, FOX2, FPT1, YKR012C, PRY2, YPT52, MIC60, HEL1, YKR018C, IRS4, VPS51, ALY1, NTR2, RQT4,
DBP7, GCN3, BCH2, SAP190, SET3, GMH1, SPO14, DID2, CAF4, SPC34, KAE1, YKR040C, SHB17, UIP5, YKR045C, PLN1, NAP1, TRK2, HFL1, MRS4, DYN1, RHO4, TRM2, RPS21A, TIF1,
KTR2, TFA2, LAS1, OAF3, PAM17, CCP1, GPT2, BET3, MET1, YKR070W, DRE2, SIS2, AIM29, ECM4, MSA2, VPS501, TRZ1, NUP133, DAD2, HBS1, MRPL20, OMA1, TVP38, TGL4, PXL1,
SRL3, PTR2, RPL40B, MLP1, PCK1, SKG1, SIR1, FLO10, GEX2, YLL067C, MHT1, GTT2, HSU1, JLP1, YLL056C, YCT1, YLL054C, YLL053C, AQY2, FRE6, COF1, LDB18, YBT1, RPL8B, SDH2,
VPS13, UBI4, ENT4, PRP19, GRC3, RIX7, IRC19, YLL032C, GPI13, FRA1, TPO1, ISA1, HSP104, SSA2, POM33, HIF1, SPA2, YLL020C, KNS1, COX19, DPS1, BPT1, EMC6, YEH1, PSR1,
LMO1, MMM1, ORC3, SFI1, RTT109, DNM1, YLR001C, NOC3, THI73, SSL1, SSK1, NSE1, PAM18, RLP24, LOT6, PPR1, BRE2, PML1, MEU1, PSR2, YEH2, IRC25, IZH3, UBR2, SNF7,
SED5, AAT2, ADE16, RAD5, RSC58, SMF3, MLH2, YLR036C, PAU23, COX12, RIC1, YLR041W, NFG1, STU2, YLR046C, FRE8, MLO50, EMA19, FCF2, IES3, OSW2, SPT8, ERG3, MNL2, SHM2,
REX2, FRS1, BMT6, PER33, SND2, SPC3, MEF1, XYL2, RGR1, LAM6, RPL10, FMP25, BOS1, SIC1, EMP46, SRL2, EMP70, RAX2, ARP6, SMC4, CSF1, GAA1, ALT1, XDJ1, GEP5,
SUL2, NYV1, IOC2, KIN2, HRT3, CHA4, ICT1, ERG27, APC9, CDC45, LCL2, SEN2, REA1, REX3, YLR112W, HOG1, AVL9, CFT2, MSL5, CLF1, TML25, SRN2, YPS1, YPS3, YLR122C,
YLR123C, YLR126C, APC2, DCN1, DIP2, ZRT2, USB1, CKI1, SLX4, TIS11, RKM5, NHA1, SLS1, YLR140W, PUT1, DPH6, ACF2, SPE4, PEP3, GID11, STM1, PCD1, YLR152C, ACS2, YLR156W,
YLR159W, YLR161W, MAS1, SHH4, PUS5, SEC10, RPS31, UPS2, APS1, DPH5, TAG1, IDP2, RFX1, YLR177W, TFS1, YLR179C, SAM1, VTA1, SWI6, SKG3, MDL1, ATG26, MMR1, PEX13, HCR1,
UPS1, NCW2, NMT1, PWP1, NOP56, PBA1, COQ9, YLR202C, MSS51, HMX1, ENT2, HRD3, SEC13, PNP1, CLB4, ATG38, TUB4, FRE1, CPR6, MSC3, CCC1, RSA3, IFH1, UCC1, YLR225C,
BUR2, ADY4, ECM22, CDC42, BNA5, EST1, TOP3, YLR236C, THI7, FAR10, VPS34, CSC1, ARV1, GPN3, CDD1, ERF2, IRC20, YEF3, SSP120, SYM1, YLR252W, CQD2, NDL1, YLR255C, HAP1,
YLR257W, GSY2, HSP60, LCB5, YPT6, NEJ1, PDR8, SEC22, DCS1, YCS4, PIG1, MCM5, SMD2, YSH1, YLR278C, YLR279W, YLR280C, RSO55, PUT7, ECI1, NNT1, CTS1, YLR287C, MEC3, COQ11,
GCD7, GSP1, YLR294C, YLR297W, ECM38, EXG1, HRI1, ACO1, STT4, UBC12, IMH1, CDC25, ATG39, MRPL15, SPH1, CDC3, NKP2, EST2, BUD6, MMS22, SFH1, YLR326W, TMA10, NMA1, CHS5,
MID2, RPS25B, NUP2, SGD1, VRP1, FKS1, GAS2, YLR345W, KAP95, ORM2, NIT3, LUG1, BUD8, TAL1, ILV5, ATG33, RSC2, ADE13, VPS38, DCR2, STE11, NMD4, GRX8, RPS22B, MDM30,
SSQ1, ARC18, ROM2, ELO3, VID22, STP3, PSY3, FBP1, SEC61, CSR1, CTF3, NAM2, SMC6, IKI3, SWC7, VAC14, REH1, STE23, CCW14, ART10, ATP10, CST9, COX8, VPS33, AFG2,
BDF1, DUS3, SFP1, SEI1, DUS4, GAG1, UTP21, VIP1, CTR3, PUN1, VPS36, CDC73, YLR419W, URA4, RPN13, DCK1, ATG17, SPP382, TUS1, TDA5, MAG2, CRN1, SEN1, ATG23, IMD3,
CNA1, ECM30, CAR2, SEC39, ECM7, NGK1, VMA6, FPR4, HMG2, LEU3, SST2, RIF2, FMP27, PDP3, YLR456W, NBP1, GAB1, YLR462W, YLR463C, YLR464W, YLR465C, COS3, YML131W, ERO1, MSC1,
RSC9, ERG13, TUB3, GTR1, NDI1, YML119W, NAB6, YML116W-A, VAN1, CTK3, BUL2, COQ5, PML39, URA5, SEC65, MDM1, NUP188, CAC2, TSL1, TAF13, YML096W, RAD10, GIM5, UTP14, PRE8,
RPM2, YML090W, UFO1, ALO1, TUB1, YML082W, TDA9, DUS1, CFF1, CPR3, BET5, WAR1, HMG1, FPR3, RPL6A, TCB3, COG8, DAK1, POB3, ITT1, ERV41, ORC1, TEM1, RPS1B, PIF1,
OGG1, NTE1, SML1, CMP2, SPC2, CYB2, SUR7, GAL80, AIM32, RSE1, GSF2, PRP39, CAT2, VPS71, YMD8, CGI121, AMD1, SRC1, RAD52, NDC1, RCF1, USA1, YML6, NSE5, UNG1,
OST6, YML018C, PSP2, PPZ1, UBX2, ERV25, RAD33, SPT5, YML009W-B, MRPL39, ERG6, MIN4, GIS4, TRM12, GLO1, YML003W, YPT7, CDC5, MIX17, MVP1, TAF4, PLB2, PLB1, ADI1, ANY1,
HXT2, CLU1, SEC59, ERG5, SOK2, STB4, FMS1, MAC1, UBC7, MSS1, MRPL3, CSI1, PEX12, YMR027W, TAP42, FAR8, RSF1, EIS1, HOF1, ARP9, RCH1, IMP2, MIH1, MSN2, CCS1,
ARA2, ARG80, MCM1, IOC4, NUP116, YMR052C-A, STV1, BUB2, AAC1, FET3, SAM37, RNA14, ARG7, RIM9, AEP1, KAR5, SOV1, TVP18, ABF2, IRC21, RCO1, PDS5, VPS20, CTF18, SEC14,
NAM7, ADH3, YMR085W, SEG1, PDL32, VBA1, YTA12, YMR090W, NPL6, AIP1, UTP15, CTF13, MTG1, ATP25, YMR099C, MUB1, LAF1, YMR103C, YPK2, PGM2, ILV2, MYO5, HFD1, EUC1, FOL3,
MGR3, ASC1, SPC24, ASI1, YMR119W-A, EPO1, STO1, DLT1, SAS2, ECM16, POM152, DPI35, ERG29, GID8, GAT2, PSO2, CIN4, RIM11, SIP5, RPL13B, FDO1, NDE1, LDO45, LDO16, SWP1,
IMP1, YIM1, NUP53, YMR153C-A, RIM13, YMR155W, TPP1, AIM36, CVM1, DNF3, INP2, MSS11, PAH1, MME1, MLH1, CEP3, ALD3, ALD2, EAR1, DDR48, YMR173W-A, ECM5, MMT1, FPY1, CTL1,
YMR181C, RGM1, SSO2, RTP1, YMR187C, MRPS17, GCV2, SGS1, SPG5, GYL1, MRPL24, YMR194C-A, YMR196W, VTI1, CIK1, ROT1, RAD14, TOM40, INP1, PFK2, HFA1, ERG12, YMR209C, MGL2, DML1,
EFR3, CEF1, SCJ1, GAS3, SKY1, TRS130, ESC1, ERG8, FSH2, UBP8, MRE11, MTF1, PEP5, FUS2, TRI1, RNH1, RNA1, BCH1, DFG5, RNT1, CUS1, YHM2, RPL20A, ZRC1, FAA4,
RKR1, GAD1, MLO1, YMR253C, GFD1, PET111, ROY1, TRM732, TIF11, TPS3, YMR262W, CUE1, YMR265C, RSN1, PPA2, PRP24, URA10, SCS7, ZDS1, BUL1, FCP1, PRM15, GPI12, AEP2, RIT1,
YKU70, DSS1, HSH155, ABZ2, GSR1, LCB1, PRC1, LIP1, DYN3, YME2, UBP15, SCW10, GAS1, PSE1, NIP1, GLC8, ELP6, TGL3, PRE5, YMR315W, DIA1, YMR316C-B, ADH6, FET4, YMR320W,
YMR321C, COS1, SNO2, SNZ2, THI12, AAD14, RPD3, PEX6, MDJ2, EGT2, PFA3, FIG4, LEM3, KRE1, VNX1, ABH1, PFS2, PHA2, ATP11, DAL82, EMW1, RFA2, SKP2, ZIM17, STB1,
MCK1, MRPS18, BXI1, YPT11, YNL303W, RPS19B, RPL18B, TOS6, CLA4, MON2, MRX6, RIM21, MSB3, MID1, RFC3, PCL1, CAF40, SEC21, CUS2, YNL285W, MRPL10, WSC2, POP3, HCH1, ERG24,
PRM1, MET2, YNL276C, BOR1, GOR1, TOF1, BNI1, LYP1, PIK1, IST1, PDR17, YIF1, POL2, ORC5, LTO1, DSL1, SIP3, FOL1, GIS2, RTC4, MRPL17, MPA43, CRS1, VPS75, CWC25,
SLA2, ZWF1, NAR1, LAP3, KEX2, YTP1, SIN4, YNL234W, BNI4, CSL4, PDR16, ELA1, URE2, CNM67, SQS1, SSU72, ADE12, ALG9, MGS1, PPN2, RAP1, PEX17, RRG9, VID27, MRX7,
YNL208W, RTT106, SPS18, YNL203C, PSY2, NNR1, GCR2, YNL198C, WHI3, YNL195C, YNL193W, CHS1, DUG3, SRP1, SWT21, UBP10, MRPL19, NPR1, PBR1, RHO5, RPS3, MRPL22, TDA7, MDG1, APC1,
PSD1, FMP41, SKO1, BNI5, YNL165W, IBD2, RIA1, YNL162W-A, CBK1, YGP1, ASI2, PGA1, IGO1, NSG2, CUZ1, YCK2, GIM3, INN1, RPC31, ALF1, LSM7, YNL146W, MPF1, MEP2, YNL140C,
THO2, SRV2, NAM9, EAF7, TOM22, CPT1, NRK1, FAR11, SPC98, ESBP6, NMA111, TOM70, NCS2, DCP2, DMA2, YNL115C, RPC19, CYB5, YNL108C, YAF9, INP52, LEU4, POL1, AVT4, MIC27,
OCA1, RAS2, PHO23, YNL095C, APP1, YNL092W, NST1, RHO2, TCB2, MKT1, END3, SAL1, PMS1, SWS2, EOS1, TPM1, NIS1, APJ1, MKS1, IMP4, MLF3, MSK1, LAT1, RPL16B, FKH2,
SUN4, AQR1, YDJ1, MTQ1, GCD10, ARP5, YNL058C, YNL057W, OCA2, VAC7, MSG5, COX5A, COG5, SFB2, ALG11, SLM2, YNL046W, LAP2, YNL043C, BOP3, COG6, YNL040W, BDP1, GPI15, IDH1,
NCE103, YNL033W, SIW14, HHT2, HHF2, KTR5, CRZ1, SAM50, SSN8, FAP1, RCM1, HDA1, ARK1, PUB1, PBI2, HEF3, YNL011C, PYP1, IDP3, ASI3, SIS1, LST8, MRP7, HRB1, PET8,
RLP7, DOM34, CIT1, YNR001W-A, ATO2, SWM2, VPS27, ATG3, LRO1, NRM1, CSE2, PRP2, URK1, PHO91, YNR014W, SMM1, ACC1, TIM23, RCF2, ARE2, YNR021W, SNF12, MPP6, SEC12, BUD17,
CPR8, ZNG1, ALG12, SSK2, PPG1, ABZ1, SOL1, EGO4, ARC35, MRPS12, ZRG17, MRX15, MVD1, AGA1, PET494, FPK1, YNR048W, LYS9, POP2, NOG2, HOL1, BIO5, BIO4, BIO3, YNR061C,
PUL4, YNR066C, DSE4, YNR068C, BSC5, HXT17, AIF1, COS10, AAD15, BDS1, YOL162W, PAU20, YOL160W, YOL159C-A, CSS3, ENB1, IMA2, ZPS1, YOL153C, FRE7, YOL150C, DCP1, PSF3, NOP8, PPM2,
ARG8, RTC1, BSC6, PFK27, HRT1, ALR1, VPS68, YGK3, MDH2, TRM13, TRM11, HRP1, SMF1, RPS19A, RPL18A, MCH4, RRI2, MSN1, PAP2, SKM1, MSB4, MDY2, SHR5, ZEO1, INO4,
YOL107W, NDJ1, ITR2, TPT1, PKH2, SDD3, WRS1, COQ3, HMI1, RFC4, TRM10, YPQ1, SPO21, MSH2, HAL9, MPD2, DUF1, ATG34, ATG19, IRA2, AVO1, MDM20, YOL075C, DSC2, THP1,
SDH5, NBA1, NUF2, HST1, RTG1, RIB2, INP54, MET22, CRT10, APM4, PRS5, MAM3, GPD2, YOL057W, GPM3, THI20, PSH1, AIM39, DDR2, SPE2, GAL11, GSH2, RRT8, LDS2, PSK2,
NTG2, NGL1, RPS15, RPP2A, PRE6, YOL036W, SMC5, MSE1, OPI10, YOL029C, YAP7, LAG2, IFM1, TSR4, DIS3, TAT2, TLG2, ESC8, CMK2, IRC10, YOL014W, HRD1, HTZ1, PLB3, MDM12,
